# LATS2
Organism: Homo sapiens
Identifier: Q9NRM7
Protein name: Serine/threonine-protein kinase LATS2

Regulation collected from pathway and interaction resources:
- AURKA (Aurora kinase A) activates LATS2 [HINT, HPRD, Kinexus, PhosphoPoint, PhosphoSite, RLIMS-P, SIGNOR, Sparser, dbPTM, iPTMnet, phosphoELM; PMID 15147269, 21118956, 21788394, 21822051, 25482410, 33451333, 10673337]
- MOB1B (MOB kinase activator 1B) activates LATS2 [HINT, IntAct, SIGNOR; PMID 19739119, 19919647, 32707033, 33961781, 21084559]
- STK3 (Serine/threonine-protein kinase 3) activates LATS2 [HPRD, KEGG, REACH, SIGNOR, SPIKE, Sparser, iPTMnet; PMID 15688006, 21808241, 21832154, 23431053, 26898830]
- STK4 (Serine/threonine-protein kinase 4) activates LATS2 [HINT, Lit-BM-17, PhosphoSite, REACH, SIGNOR, Sparser, iPTMnet; PMID 26578655, 26898830, 24255178, 21808241, 23431053]
- MOB1A (MOB kinase activator 1A) activates LATS2 [HINT, IntAct, SIGNOR; PMID 19739119, 24255178, 33961781, 21084559]
- LATS2 (Serine/threonine-protein kinase LATS2) acts on LATS2 [HINT, Lit-BM-17, iPTMnet; PMID 25670202, 26578655, 24255178]
- CHEK1 (Serine/threonine-protein kinase Chk1) acts on LATS2 [HINT, PhosphoSite, REACH, RLIMS-P, Sparser, iPTMnet; PMID 21118956, 23886938]
- NF2 (Merlin) activates LATS2 [HINT, Lit-BM-17, SIGNOR; PMID 26045165, 24012335]
- AMOTL2 (Angiomotin-like protein 2) activates LATS2 [SIGNOR; PMID 34404733]
- CHEK2 (Serine/threonine-protein kinase Chk2) acts on LATS2 [HPRD, PhosphoSite, iPTMnet, phosphoELM; PMID 30800215]
- CRBN+CUL4A+DDB1+RBX1 complex inhibits LATS2 [SIGNOR; PMID 25026211]
- DCAF1 (DDB1- and CUL4-associated factor 1) inhibits LATS2 [SIGNOR; PMID 25026211]
- PRKACA (cAMP-dependent protein kinase catalytic subunit alpha) activates LATS2 [SIGNOR; PMID 23644383]
- TP53 (Cellular tumor antigen p53) activates LATS2 [SPIKE; PMID 17015431]
- Signalling regulators without a cited paper, each inhibits LATS2: WTIP [KEGG]
- AR (Androgen receptor) induces transcription of LATS2 [ExTRI, HTRIdb; PMID 15131260, 20610535]
- FOXP3 (Forkhead box protein P3) induces transcription of LATS2 [ExTRI, NTNU.Curated; PMID 21278236]
- TP73 (Tumor protein p73) regulates transcription of LATS2 [HTRIdb; PMID 21245298]
- ZFP36 (mRNA decay activator protein ZFP36) represses transcription of LATS2 [HTRIdb, TRRUST; PMID 20335167]
- hsa-miR-372-3p targets the mRNA of LATS2 [miRDeathDB, miRTarBase; PMID 19937137, 16564011, 18155131, 20216554, 22027184]
- hsa-miR-373-3p targets the mRNA of LATS2 [miR2Disease, miRTarBase, miRecords, ncRDeathDB; PMID 16564011, 19501585, 20216554, 22027184]
- hsa-miR-135b-3p targets the mRNA of LATS2 [miRTarBase; PMID 26101704, 26934863]
- hsa-miR-31 targets the mRNA of LATS2 [miRTarBase, miRecords; PMID 20237410, 31623173]
- hsa-miR-107 targets the mRNA of LATS2 [miRTarBase; PMID 25824045]
- hsa-miR-181b-5p targets the mRNA of LATS2 [miRTarBase; PMID 24735543]
- hsa-miR-2278 targets the mRNA of LATS2 [miRTarBase; PMID 33576454]
- hsa-miR-25-3p targets the mRNA of LATS2 [miRTarBase; PMID 25824045]
- hsa-miR-31* targets the mRNA of LATS2 [miRecords; PMID 20237410]
- hsa-miR-373* targets the mRNA of LATS2 [ncRDeathDB; PMID 19501585]
- hsa-miR-92a-3p targets the mRNA of LATS2 [miRTarBase; PMID 33162971]
- hsa-miR-93 targets the mRNA of LATS2 [miRTarBase; PMID 23111389]
- Small molecules without a cited paper, each acts on LATS2: 5329102, 9829523 [CancerDrugsDB]
- Phosphorylation at Ser83 by AURKA [KEA, PhosphoSite, SIGNOR, Sparser, dbPTM, phosphoELM; PMID 15147269, 33451333, 10673337]
- Phosphorylation at Ser172 by CHEK2 [PhosphoSite]
- Phosphorylation at Ser380 by AURKA [HPRD, PhosphoSite, RLIMS-P, SIGNOR, Sparser, phosphoELM; PMID 21822051, 25482410]; CHEK2 [HPRD, PhosphoSite, phosphoELM]
- Phosphorylation at Ser408 by CHEK1 [PhosphoSite]; CHEK2 [PhosphoSite]
- Phosphorylation at Ser446 by CHEK2 [PhosphoSite]
- Phosphorylation at Ser835 by CHEK1 [PhosphoSite, REACH, RLIMS-P, Sparser; PMID 23886938]; LATS2 [PhosphoSite]
- Phosphorylation at Ser872 by STK3 [SIGNOR; PMID 21808241, 23431053]; STK4 [PhosphoSite, SIGNOR; PMID 21808241, 23431053]
- Phosphorylation at Thr1041 by STK3 [REACH, SIGNOR, Sparser; PMID 21808241, 21832154, 23431053, 26898830]; STK4 [PhosphoSite, REACH, SIGNOR, Sparser; PMID 21808241, 23431053, 26898830]
- Binding partners, no direction known: AJUBA [DOMINO, HINT, HPRD, IntAct, Lit-BM-17, SPIKE; PMID 16413547, 33961781, 20303269]; RASSF1 [HINT, Lit-BM-17; PMID 26578655]; SIAH2 [DIP, IntAct; PMID 25438054]

Intercellular roles and location: intracellular, receptor